Polyamines at the crossroad between cell metabolism and epigenetic regulation in acute leukemias
Polyamines at the crossroad between cell metabolism and epigenetic regulation in acute leukemias. Francesca Pirini, et al. Cell Death Discov. 2025;11(NA). PMC12222446, F1

The polyamine metabolic pathway and its connections with methionine and arginine metabolism

Text mining of the figure suggests these Homo sapiens genes: MTAP, ARG2, ARG1, AMD1, SRM, SMS, OAT, SMOX, PRODH, GLUL, GLS, SLC3A2, PAOX, SAT1, CAV1, GPC1
